Relations of Homo sapiens adenylyl selenate in Recon X, through Pathway Commons
Pathway Commons derived these pairs by rule from the database's reactions. Any PMIDs belong to those reactions, and may not test the pair.

adenylyl selenate is produced from selenate [PMID 10679223].
adenylyl selenate is used to produce 3'-phosphoadenylyl selenate [PMID 2537056, 9668121, 10679223].